microRNA: mmu-miR-3090-5p
Species: Mus musculus
Database: miRTarBase
Content: experimentally tested microRNA to target interactions; genes are those of the organism named

Repressed targets with strong evidence (1):
- Igf1 (insulin-like growth factor 1): Microarray, qRT-PCR, Western blot; PMID 26158199
